Sema3g: innate immunity interactions
Curated in InnateDB. Organism: Mus musculus.

Sema3g physically interacts with Stat3 (physical interaction; Sema3g dna). chromatin immunoprecipitation assays, fibroblast, embryonic fibroblast cell line, PMID 18065416